chaetoglobosin J (cpd32946) in ModelSEED biochemistry

formula C32H36N2O4, charge 0, mass 512.647; SMILES CC1=C[C@@H]2/C=C/C[C@H](C)/C=C(\C)[C@@H](O)C(=O)/C=C/C(=O)[C@@]23C(=O)N[C@@H](Cc2c[nH]c4ccccc24)[C@@H]3[C@@H]1C; InChIKey XSYISNGSIFFBMR-YGCMOINNSA-N

MetaCyc CPD-17430

Formed in:
- O2 + H+ + NADH-P-OR-NOP + cytoglobosin D <=> 2 H2O + NAD-P-OR-NOP + chaetoglobosin J (rxn44600)
- O2 + Reduced flavin + cytoglobosin D <=> 2 H2O + H+ + Flavin + chaetoglobosin J (rxn58634)
Consumed in:
- O2 + Reduced flavin + chaetoglobosin J <=> H2O + H+ + Flavin + chaetoglobosin A (rxn47083)